Curated chemical-gene interactions, Comparative Toxicogenomics Database
Organism: organism not stated

The compound results in increased expression of mRNA:
- CYP1A1 (PMID 2161840)
- CYP1B1 (PMID 28681081)
- NQO1 (PMID 8375015)

The compound results in increased activity of protein:
- AHR (PMID 14646185)
- NQO1 (PMID 21843634)

The compound affects the localization of protein:
- AHR (PMID 22197899)

The compound binds to protein:
- AHR (PMID 1325293)

The compound results in increased activity of:
- AHR (PMID 21807577)

The compound results in increased degradation of protein:
- AHR (PMID 16359657)

The compound results in decreased expression of:
- BRCA1 (PMID 24136580)

The compound results in increased methylation of promoter:
- BRCA1 (PMID 24136580)

The compound results in increased expression of:
- CYP1A1 (PMID 15900503)

The compound results in increased stability of mRNA:
- TGFA (PMID 10833433)

The compound results in decreased activity of protein:
- TP53 (PMID 22044530)

Interactions in context:
- 4-nonylphenol promotes the reaction [the compound results in increased activity of AHR protein] (PMID 18174953)
- AHR protein affects the susceptibility to the compound (PMID 22273745, 22342509, 22978700)
- [AHR protein co-treated with ARNT protein] affects the susceptibility to the compound (PMID 22903824)
- alizarin inhibits the reaction [the compound results in increased activity of AHR protein] (PMID 14646185)
- Apigenin inhibits the reaction [the compound results in increased activity of AHR protein] (PMID 14646185)
- baicalein inhibits the reaction [the compound results in increased activity of AHR protein] (PMID 14646185)
- Capsaicin inhibits the reaction [the compound results in increased activity of AHR protein] (PMID 14646185)
- carnosol inhibits the reaction [the compound results in increased activity of AHR protein] (PMID 14646185)
- chrysin inhibits the reaction [the compound results in increased activity of AHR protein] (PMID 14646185)
- Coumestrol inhibits the reaction [the compound results in increased activity of AHR protein] (PMID 14646185)
- Curcumin inhibits the reaction [the compound results in increased activity of AHR protein] (PMID 14646185)
- [EGF protein results in increased activity of EGFR protein] inhibits the reaction [the compound promotes the reaction [[AHR protein binds to CYP1A1 gene] which results in increased expression of CYP1A1 mRNA]] (PMID 21835898)
- [EGF protein results in increased activity of EGFR protein] inhibits the reaction [the compound promotes the reaction [[AHR protein binds to FLG gene] which results in increased expression of FLG mRNA]] (PMID 21835898)
- Emodin inhibits the reaction [the compound results in increased activity of AHR protein] (PMID 14646185)
- Genistein inhibits the reaction [the compound results in increased activity of AHR protein] (PMID 14646185)
- hesperetin inhibits the reaction [the compound results in increased activity of AHR protein] (PMID 14646185)
- kaempferol inhibits the reaction [the compound results in increased activity of AHR protein] (PMID 14646185)
- Luteolin inhibits the reaction [the compound results in increased activity of AHR protein] (PMID 14646185)
- morin inhibits the reaction [the compound results in increased activity of AHR protein] (PMID 14646185)
- myricetin inhibits the reaction [the compound results in increased activity of AHR protein] (PMID 14646185)
- naringenin inhibits the reaction [the compound results in increased activity of AHR protein] (PMID 14646185)
- piperine inhibits the reaction [the compound results in increased activity of AHR protein] (PMID 14646185)
- Quercetin inhibits the reaction [the compound results in increased activity of AHR protein] (PMID 14646185)
- Resveratrol inhibits the reaction [the compound results in increased activity of AHR protein] (PMID 14646185)
- Rifampin inhibits the reaction [the compound promotes the reaction [AHR protein binds to CYP1A1 promoter]] (PMID 28428138)
- shikonin inhibits the reaction [the compound results in increased activity of AHR protein] (PMID 14646185)
- spiraeoside inhibits the reaction [the compound results in increased activity of AHR protein] (PMID 14646185)
- [the compound binds to AHR protein] which binds to CYP1A1 enhancer (PMID 9169078)
- [the compound binds to AHR protein] which binds to CYP1A2 enhancer (PMID 9169078)
- [the compound binds to AHR protein] which results in increased expression of CYP1A1 (PMID 8910955)
- the compound binds to and affects the activity of AHR protein (PMID 21804081)
- the compound binds to and results in increased activity of AHR protein (PMID 10769184, 10777561, 15096657)
- the compound promotes the reaction [AHR protein binds to CYP1A1 promoter] (PMID 28428138)
- [the compound results in increased activity of AHR protein] promotes the reaction [AHR protein binds to SCD1 gene] (PMID 21890736)
- [the compound results in increased activity of AHR protein] promotes the reaction [[AHR protein binds to SCD1 gene] which results in increased expression of SCD1 mRNA] (PMID 21890736)
- tiliroside inhibits the reaction [the compound results in increased activity of AHR protein] (PMID 14646185)
- Vehicle Emissions inhibits the reaction [the compound binds to AHR protein] (PMID 8924591)
- WNT3A protein promotes the reaction [[the compound results in increased activity of AHR protein] which results in increased expression of CYP1A1 mRNA] (PMID 21498875)
- AHRR protein inhibits the reaction [the compound results in increased expression of CYP1B1 mRNA] (PMID 28681081)
- [the compound results in increased expression of BCL6 protein] which results in decreased expression of CD80 protein (PMID 27546522)
- CTNNB1 protein results in increased susceptibility to the compound (PMID 25174530)
- EGF protein results in decreased susceptibility to the compound (PMID 9525283)
- [EGF protein results in increased activity of EGFR protein] inhibits the reaction [the compound results in increased expression of FLG2 mRNA] (PMID 21835898)
- [EGF protein results in increased activity of EGFR protein] inhibits the reaction [the compound results in increased expression of FLG mRNA] (PMID 21835898)
- [EGF protein results in increased activity of EGFR protein] inhibits the reaction [the compound results in increased expression of FLG protein] (PMID 21835898)
- [EGF protein results in increased activity of EGFR protein] inhibits the reaction [the compound results in increased expression of HRNR mRNA] (PMID 21835898)
- [EGF protein results in increased activity of EGFR protein] inhibits the reaction [the compound results in increased expression of LCE3A mRNA] (PMID 21835898)
- [EGF protein results in increased activity of EGFR protein] inhibits the reaction [the compound results in increased expression of LCE3E mRNA] (PMID 21835898)
- [EGF protein results in increased activity of EGFR protein] inhibits the reaction [the compound results in increased expression of RPTN mRNA] (PMID 21835898)
- [EGF protein results in increased activity of EGFR protein] inhibits the reaction [the compound results in increased expression of S100A12 mRNA] (PMID 21835898)
- [EGF protein results in increased activity of EGFR protein] inhibits the reaction [the compound results in increased expression of S100A7 mRNA] (PMID 21835898)
- [EGF protein results in increased activity of EGFR protein] inhibits the reaction [the compound results in increased expression of S100A9 mRNA] (PMID 21835898)
- [EGF protein results in increased activity of EGFR protein] inhibits the reaction [the compound results in increased expression of SPRR1A mRNA] (PMID 21835898)
- [EGF protein results in increased activity of EGFR protein] inhibits the reaction [the compound results in increased expression of SPRR2A mRNA] (PMID 21835898)
- [EGF protein results in increased activity of EGFR protein] inhibits the reaction [the compound results in increased expression of SPRR2B mRNA] (PMID 21835898)
- the compound results in decreased susceptibility to [1-nitropyrene results in increased activity of TP53 protein] (PMID 22044530)
- WNT3A protein results in increased susceptibility to the compound (PMID 21498875)

Effects on cell and tissue processes:
- [the compound binds to AHR protein] which results in decreased cell differentiation, in Th1 Cells (PMID 20146706)
- [the compound binds to AHR protein] which results in decreased cell differentiation, in Th2 Cells (PMID 20146706)
- [the compound binds to AHR protein] which results in decreased cell differentiation, in Th17 Cells (PMID 20146706)
- [the compound binds to AHR protein] which results in increased cell differentiation, in T-Lymphocytes, Regulatory (PMID 20146706)
- the compound results in increased cell differentiation, in Fetus, Liver, T-Lymphocytes (PMID 7826670)
- the compound affects hypermethylation of CpG island, in Exocrine Glands, Cell Line, Tumor (PMID 24136580)

Compound: Tetrachlorodibenzodioxin (MeSH D013749)
